ZSTK474
Homo sapiens, Comparative Toxicogenomics Database, MeSH C510150

ZSTK474 analog results in decreased activity of protein:
- PIK3CA, PIK3CB, PIK3CD (PMID 21882832)

ZSTK474 results in decreased phosphorylation of protein:
- AKT1, RPS6 (PMID 23873848)

ZSTK474 analog results in decreased phosphorylation of protein:
- AKT1 (PMID 21882832)

ZSTK474 analog results in decreased activity of protein mutant form:
- PIK3CA (PMID 21882832)

Interactions in context:
- ZSTK474 inhibits the reaction [TIMP1 protein results in increased phosphorylation of AKT1 protein] (PMID 36400307)
- ZSTK474 inhibits the reaction [TIMP1 protein results in increased phosphorylation of MTOR protein] (PMID 36400307)
- ZSTK474 promotes the reaction [TIMP1 protein results in increased expression of TIMP1 protein] (PMID 36400307)

Effects on cell and tissue processes:
- ZSTK474 promotes the reaction [(+)-JQ1 compound results in increased cell death], in Blood, Cell Line, Tumor (PMID 25640480)
- ZSTK474 analog results in decreased cell population proliferation, in Brain, Cell Line, Tumor (PMID 21882832)
- ZSTK474 analog results in decreased cell population proliferation, in Ovary, Cell Line, Tumor (PMID 21882832)
- ZSTK474 results in decreased cell population proliferation, in Brain, Cell Line, Tumor (PMID 21882832)
- ZSTK474 results in decreased cell population proliferation, in Head, Neck, Cell Line, Tumor (PMID 23873848)
- ZSTK474 results in increased negative regulation of mitotic cell cycle, in Head, Neck, Cell Line, Tumor (PMID 23873848)
